Curated chemical-gene interactions, Comparative Toxicogenomics Database
Organism: Rattus norvegicus

Effects on cell and tissue processes:
- [esculentoside A affects serotonin metabolic process] which results in increased abundance of the compound, in Plasma (PMID 33788351)

Compound: N-methylserotonin (MeSH C008494)
